Trans-chromosomal methylation
Trans-chromosomal methylation. Ian Greaves, et al. Epigenetics. 2012 Aug 1;7(8):800-805. PMC3427274

Figure 2. siRNA-mediated trans chromosomal methylation. The RNA directed DNA methylation pathway plays a key role in TCM and TCdM events. RNA Polymerase IV (POL IV) transcribes a region which following double stranded RNA synthesis and cleavage forms 24 nt siRNAs. Twenty-four nt siRNA are loaded into an ARGONAUTE (AGO) and target regions by an RNA transcript produced by RNA Polymerase V (POL V). This complex that contains additional components can then recruit DOMAIN REARRANGED METHYLTRANSFERASE 2 (DRM2), which methylates the DNA. In hybrids, siRNAs derived from the methylated parental allele target both the methylated parental allele for continued methylation (blue helix) and de novo methylation of the unmethylated parental allele (red helix). After the initial TCM event (illustrated here) the previously unmethylated allele will produce siRNAs and transcripts produced by POL V enabling the newly methylated cytosines to be maintained through subsequent generations.
